Ascorbic Acid (part 1 of 4)
Mus musculus, Comparative Toxicogenomics Database, MeSH D001205

Ascorbic Acid results in increased expression of mRNA:
- Bdnf, Bmpr1b, Cdh13, Cspg5, Dclk1, Ednrb, Fos, Gabarap, Gas7, Gng3, Gng4, Isl1, Magi2, Ncald, Nfib, Nnat, Nrep, Ntrk2, Pcdhga12, Prkcb, Ptn, Rph3a, Snca, Sort1, Sox10, Sparcl1, Syt7, Tgfb2, Vtn (PMID 15305145)
- Arhgdia, Arpc5, Atp6v1a, Eif3i, Lxn, Npm1, Pkm, Pls3, Psme2, Ran, Tpt1, Vim (PMID 22139585)
- Cat, Foxo3, Hmgcr, Hmgcs1, Ldlr, Sod1, Srebf2 (PMID 32913121)
- Gata4, Myh6, Myh7, Nkx2-5 (PMID 12668514)
- Col10a1, Ihh, Runx2 (PMID 20530736)
- Slc23a1, Slc23a2, Slc2a4 (PMID 20122894)
- Ca2, Ctsk (PMID 15730627)
- Col1a1, Tgfb1 (PMID 14566779)
- Myl2, Nox4 (PMID 21570463)
- Pebp1 (PMID 19224539)
- Sp7 (PMID 21467157)

Ascorbic Acid results in increased expression of protein:
- Arhgdib, Arpc5, Atp5f1b, Gapdh, Lxn, Pls3, Psme2, Ran (PMID 22139585)
- Cybb, Nox1, Nox4 (PMID 21570463)
- Anxa5, Pebp1 (PMID 19224539)
- Gria1 (PMID 33872575)
- Hmox1 (PMID 16171798)
- Igf1r (PMID 20530736)
- Ldlr (PMID 32913121)
- Sp7 (PMID 21467157)

Ascorbic Acid affects the expression of protein:
- Fbp1, FTL, Gamt, Glo1, Hsp90ab1, Pbld2, Pnp, Rpsa, Suclg2, Ywhae (PMID 19224539)

Ascorbic Acid results in decreased expression of mRNA:
- Ak4, Dab2, Dppa5a, Jag1, Trh (PMID 15305145)
- Ccl2 (PMID 21796779)
- Pcsk9 (PMID 32913121)

Ascorbic Acid results in decreased expression of protein:
- Ifng, Il4 (PMID 14624943)
- Pcsk9 (PMID 32913121)
- Th (PMID 22285708)

Ascorbic Acid results in increased phosphorylation of protein:
- Mapk1, Mapk3 (PMID 20530736)
- Nos3 (PMID 21570463)

Ascorbic Acid results in decreased activity of protein:
- Ache (PMID 16822217)
- Cacna1h (PMID 34286406)

Ascorbic Acid deficiency results in decreased expression of protein:
- Cd69, Klrk1 (PMID 22306178)

Ascorbic Acid deficiency results in decreased expression of mRNA:
- Gzmb, Prf1 (PMID 22306178)

Ascorbic Acid results in increased activity of protein:
- Cat (PMID 29572072)

Ascorbic Acid results in increased degradation of protein:
- Gpc1 (PMID 21642435)

Ascorbic Acid deficiency results in increased expression of protein:
- Slc23a2 (PMID 22001929)

Interactions in context:
- Hexachlorocyclohexane inhibits the reaction [[Resveratrol co-treated with Ascorbic Acid co-treated with Thioctic Acid co-treated with Vitamin E] results in increased activity of ACHE protein] (PMID 20663516)
- [Resveratrol co-treated with Ascorbic Acid co-treated with Thioctic Acid co-treated with Vitamin E] results in increased activity of ACHE protein (PMID 20663516)
- AKR1A1 gene mutant form promotes the reaction [Diethylnitrosamine results in decreased abundance of Ascorbic Acid] (PMID 32805337)
- AKR1A1 gene mutant form results in decreased abundance of Ascorbic Acid (PMID 32805337)
- [AKR1A1 gene mutant form results in increased susceptibility to Diethylnitrosamine] which results in decreased abundance of Ascorbic Acid (PMID 32805337)
- [Ascorbic Acid co-treated with 6-hydroxy-2,5,7,8-tetramethylchroman-2-carboxylic acid] inhibits the reaction [Griseofulvin results in increased activity of ALAS1 protein] (PMID 24523661)
- Ascorbic Acid inhibits the reaction [Griseofulvin results in increased activity of ALAS1 protein] (PMID 24523661)
- ALDH2 protein affects the reaction [Ascorbic Acid deficiency results in decreased susceptibility to Nitroglycerin] (PMID 23194305)
- [Ascorbic Acid co-treated with Dexamethasone co-treated with beta-glycerophosphoric acid] results in increased expression of ALPL mRNA (PMID 26492236)
- [beta-glycerophosphoric acid co-treated with Ascorbic Acid] results in increased expression of ALPL mRNA (PMID 38914176)
- [Dexamethasone co-treated with Ascorbic Acid co-treated with beta-glycerophosphoric acid] affects the expression of ALPL mRNA (PMID 28921615)
- Diethylhexyl Phthalate affects the reaction [[Dexamethasone co-treated with Ascorbic Acid co-treated with beta-glycerophosphoric acid] affects the expression of ALPL mRNA] (PMID 28921615)
- mono-(2-ethylhexyl)phthalate affects the reaction [[Dexamethasone co-treated with Ascorbic Acid co-treated with beta-glycerophosphoric acid] affects the expression of ALPL mRNA] (PMID 28921615)
- N-(oxo-5,6-dihydrophenanthridin-2-yl)-N,N-dimethylacetamide hydrochloride inhibits the reaction [[Ascorbic Acid co-treated with Dexamethasone co-treated with beta-glycerophosphoric acid] results in increased expression of ALPL mRNA] (PMID 26492236)
- Particulate Matter inhibits the reaction [[beta-glycerophosphoric acid co-treated with Ascorbic Acid] results in increased expression of ALPL mRNA] (PMID 38914176)
- [Diethylnitrosamine co-treated with kojic acid co-treated with Ascorbic Acid] results in increased expression of ANXA5 mRNA (PMID 17917374)
- [Diethylnitrosamine co-treated with kojic acid co-treated with Ascorbic Acid] results in increased expression of ATM mRNA (PMID 17917374)
- Ascorbic Acid inhibits the reaction [glycidamide results in increased expression of BAX mRNA] (PMID 32632975)
- Hexachlorocyclohexane inhibits the reaction [[Resveratrol co-treated with Ascorbic Acid co-treated with Thioctic Acid co-treated with Vitamin E] results in increased activity of BCHE protein] (PMID 20663516)
- [Resveratrol co-treated with Ascorbic Acid co-treated with Thioctic Acid co-treated with Vitamin E] results in increased activity of BCHE protein (PMID 20663516)
- Ascorbic Acid inhibits the reaction [glycidamide results in decreased expression of BCL2 mRNA] (PMID 32632975)
- [Diethylnitrosamine co-treated with kojic acid co-treated with Ascorbic Acid] results in increased expression of BCL2L2 mRNA (PMID 17917374)
- 4-(4-fluorophenyl)-2-(4-hydroxyphenyl)-5-(4-pyridyl)imidazole inhibits the reaction [[[Dexamethasone co-treated with beta-glycerophosphoric acid co-treated with Ascorbic Acid] co-treated with fasudil] results in increased expression of BGLAP mRNA] (PMID 31935364)
- 4-(4-fluorophenyl)-2-(4-hydroxyphenyl)-5-(4-pyridyl)imidazole inhibits the reaction [[[Dexamethasone co-treated with beta-glycerophosphoric acid co-treated with Ascorbic Acid] co-treated with fasudil] results in increased expression of BGLAP protein] (PMID 31935364)
- Allethrins inhibits the reaction [[Ascorbic Acid co-treated with beta-glycerophosphoric acid co-treated with Dexamethasone co-treated with INS protein] results in increased expression of BGLAP mRNA] (PMID 32473317)
- [Ascorbic Acid co-treated with beta-glycerophosphoric acid co-treated with Dexamethasone co-treated with INS protein] results in increased expression of BGLAP mRNA (PMID 32473317)
- [Ascorbic Acid co-treated with Dexamethasone co-treated with beta-glycerophosphoric acid] results in increased expression of BGLAP mRNA (PMID 26492236)
- [Ascorbic Acid co-treated with Dexamethasone co-treated with beta-glycerophosphoric acid] results in increased expression of BGLAP protein (PMID 26492236)
- [beta-glycerophosphoric acid co-treated with Ascorbic Acid] results in increased expression of BGLAP mRNA (PMID 38914176)
- d,d-T80-prallethrin inhibits the reaction [[Ascorbic Acid co-treated with beta-glycerophosphoric acid co-treated with Dexamethasone co-treated with INS protein] results in increased expression of BGLAP mRNA] (PMID 32473317)
- [Dexamethasone co-treated with Ascorbic Acid co-treated with beta-glycerophosphoric acid] affects the expression of BGLAP mRNA (PMID 28921615)
- [[Dexamethasone co-treated with beta-glycerophosphoric acid co-treated with Ascorbic Acid] co-treated with fasudil] results in increased expression of BGLAP mRNA (PMID 31935364)
- [[Dexamethasone co-treated with beta-glycerophosphoric acid co-treated with Ascorbic Acid] co-treated with fasudil] results in increased expression of BGLAP protein (PMID 31935364)
- Diethylhexyl Phthalate affects the reaction [[Dexamethasone co-treated with Ascorbic Acid co-treated with beta-glycerophosphoric acid] affects the expression of BGLAP mRNA] (PMID 28921615)
- mono-(2-ethylhexyl)phthalate affects the reaction [[Dexamethasone co-treated with Ascorbic Acid co-treated with beta-glycerophosphoric acid] affects the expression of BGLAP mRNA] (PMID 28921615)
- N-(oxo-5,6-dihydrophenanthridin-2-yl)-N,N-dimethylacetamide hydrochloride inhibits the reaction [[Ascorbic Acid co-treated with Dexamethasone co-treated with beta-glycerophosphoric acid] results in increased expression of BGLAP mRNA] (PMID 26492236)
- N-(oxo-5,6-dihydrophenanthridin-2-yl)-N,N-dimethylacetamide hydrochloride inhibits the reaction [[Ascorbic Acid co-treated with Dexamethasone co-treated with beta-glycerophosphoric acid] results in increased expression of BGLAP protein] (PMID 26492236)
- Particulate Matter inhibits the reaction [[beta-glycerophosphoric acid co-treated with Ascorbic Acid] results in increased expression of BGLAP mRNA] (PMID 38914176)
- Pioglitazone inhibits the reaction [[Ascorbic Acid co-treated with beta-glycerophosphoric acid co-treated with Dexamethasone co-treated with INS protein] results in increased expression of BGLAP mRNA] (PMID 32473317)
- quinoxyfen inhibits the reaction [[Ascorbic Acid co-treated with beta-glycerophosphoric acid co-treated with Dexamethasone co-treated with INS protein] results in increased expression of BGLAP mRNA] (PMID 32473317)
- Rosiglitazone inhibits the reaction [[Ascorbic Acid co-treated with beta-glycerophosphoric acid co-treated with Dexamethasone co-treated with INS protein] results in increased expression of BGLAP mRNA] (PMID 32473317)
- SMAD4 protein inhibits the reaction [Particulate Matter inhibits the reaction [[beta-glycerophosphoric acid co-treated with Ascorbic Acid] results in increased expression of BGLAP mRNA]] (PMID 38914176)
- Tretinoin inhibits the reaction [[Ascorbic Acid co-treated with beta-glycerophosphoric acid co-treated with Dexamethasone co-treated with INS protein] results in increased expression of BGLAP mRNA] (PMID 32473317)
- triphenyltin hydroxide inhibits the reaction [[Ascorbic Acid co-treated with beta-glycerophosphoric acid co-treated with Dexamethasone co-treated with INS protein] results in increased expression of BGLAP mRNA] (PMID 32473317)
- [Ascorbic Acid co-treated with Dexamethasone co-treated with beta-glycerophosphoric acid] results in increased expression of BMP2 mRNA (PMID 26492236)
- [Ascorbic Acid co-treated with Dexamethasone co-treated with beta-glycerophosphoric acid] results in increased expression of BMP2 protein (PMID 26492236)
- N-(oxo-5,6-dihydrophenanthridin-2-yl)-N,N-dimethylacetamide hydrochloride inhibits the reaction [[Ascorbic Acid co-treated with Dexamethasone co-treated with beta-glycerophosphoric acid] results in increased expression of BMP2 mRNA] (PMID 26492236)
- N-(oxo-5,6-dihydrophenanthridin-2-yl)-N,N-dimethylacetamide hydrochloride inhibits the reaction [[Ascorbic Acid co-treated with Dexamethasone co-treated with beta-glycerophosphoric acid] results in increased expression of BMP2 protein] (PMID 26492236)
- Ascorbic Acid inhibits the reaction [Vincristine results in increased expression of CACNA1H mRNA] (PMID 34286406)
- Ascorbic Acid inhibits the reaction [Vincristine results in increased expression of CACNA1H protein] (PMID 34286406)
- Ascorbic Acid inhibits the reaction [glycidamide results in increased expression of CASP3 mRNA] (PMID 32632975)
- [Ascorbic Acid co-treated with CAT protein] inhibits the reaction [Zinc deficiency results in increased expression of IREB2 protein] (PMID 18073202)
- [Ascorbic Acid co-treated with CAT protein] inhibits the reaction [Zinc deficiency results in increased expression of TFRC protein] (PMID 18073202)
- Ascorbic Acid inhibits the reaction [Arsenic Trioxide results in decreased activity of CAT protein] (PMID 18715643)
- Ascorbic Acid inhibits the reaction [Cadmium Chloride results in decreased activity of CAT protein] (PMID 18548748)
- Ascorbic Acid inhibits the reaction [fipronil results in decreased activity of CAT protein] (PMID 25721553)
- CAT protein inhibits the reaction [[Ascorbic Acid co-treated with ferrous sulfate] results in increased activity of [NFKB1 protein binds to RELA protein]] (PMID 23692848)
- CAT protein inhibits the reaction [[Ascorbic Acid co-treated with ferrous sulfate] results in increased degradation of Hyaluronic Acid] (PMID 23692848)
- CAT protein inhibits the reaction [[Ascorbic Acid co-treated with ferrous sulfate] results in increased expression of CD44 mRNA] (PMID 23692848)
- CAT protein inhibits the reaction [[Ascorbic Acid co-treated with ferrous sulfate] results in increased expression of CD44 protein] (PMID 23692848)
- CAT protein inhibits the reaction [[Ascorbic Acid co-treated with ferrous sulfate] results in increased expression of IL1B mRNA] (PMID 23692848)
- CAT protein inhibits the reaction [[Ascorbic Acid co-treated with ferrous sulfate] results in increased expression of IL1B protein] (PMID 23692848)
- CAT protein inhibits the reaction [[Ascorbic Acid co-treated with ferrous sulfate] results in increased expression of MMP13 mRNA] (PMID 23692848)
- CAT protein inhibits the reaction [[Ascorbic Acid co-treated with ferrous sulfate] results in increased expression of MMP13 protein] (PMID 23692848)
- CAT protein inhibits the reaction [[Ascorbic Acid co-treated with ferrous sulfate] results in increased expression of NOS2 mRNA] (PMID 23692848)
- CAT protein inhibits the reaction [[Ascorbic Acid co-treated with ferrous sulfate] results in increased expression of NOS2 protein] (PMID 23692848)
- CAT protein inhibits the reaction [[Ascorbic Acid co-treated with ferrous sulfate] results in increased expression of TLR2 mRNA] (PMID 23692848)
- CAT protein inhibits the reaction [[Ascorbic Acid co-treated with ferrous sulfate] results in increased expression of TLR2 protein] (PMID 23692848)
- CAT protein inhibits the reaction [[Ascorbic Acid co-treated with ferrous sulfate] results in increased expression of TLR4 mRNA] (PMID 23692848)
- CAT protein inhibits the reaction [[Ascorbic Acid co-treated with ferrous sulfate] results in increased expression of TLR4 protein] (PMID 23692848)
- CAT protein inhibits the reaction [[Ascorbic Acid co-treated with ferrous sulfate] results in increased expression of TNF mRNA] (PMID 23692848)
- CAT protein inhibits the reaction [[Ascorbic Acid co-treated with ferrous sulfate] results in increased expression of TNF protein] (PMID 23692848)
- CAT protein inhibits the reaction [Ascorbic Acid promotes the reaction [Quartz results in increased secretion of TNF protein]] (PMID 19298665)
- [Diethylnitrosamine co-treated with kojic acid co-treated with Ascorbic Acid] results in increased expression of CCL21A mRNA (PMID 17917374)
- [Diethylnitrosamine co-treated with kojic acid co-treated with Ascorbic Acid] results in increased expression of CCL3 mRNA (PMID 17917374)
- [Diethylnitrosamine co-treated with kojic acid co-treated with Ascorbic Acid] results in increased expression of CCNC mRNA (PMID 17917374)
- Ascorbic Acid inhibits the reaction [phenylhydrazine results in decreased expression of CCND1 mRNA] (PMID 30140404)
- [Diethylnitrosamine co-treated with kojic acid co-treated with Ascorbic Acid] results in increased expression of CCND1 mRNA (PMID 17917374)
- [Diethylnitrosamine co-treated with kojic acid co-treated with Ascorbic Acid] results in increased expression of CCNG1 mRNA (PMID 17917374)
- [Ascorbic Acid co-treated with ferrous sulfate] results in increased expression of CD44 mRNA (PMID 23692848)
- [Ascorbic Acid co-treated with ferrous sulfate] results in increased expression of CD44 protein (PMID 23692848)
- Mn(III) 5,10,15,20-tetrakis(N-methylpyridinium-2-yl)porphyrin inhibits the reaction [[Ascorbic Acid co-treated with ferrous sulfate] results in increased expression of CD44 mRNA] (PMID 23692848)
- Mn(III) 5,10,15,20-tetrakis(N-methylpyridinium-2-yl)porphyrin inhibits the reaction [[Ascorbic Acid co-treated with ferrous sulfate] results in increased expression of CD44 protein] (PMID 23692848)
- [Diethylnitrosamine co-treated with kojic acid co-treated with Ascorbic Acid] results in increased expression of CDKN1A mRNA (PMID 17917374)
- [Ascorbic Acid co-treated with beta-glycerophosphoric acid] results in increased expression of CEBPA protein (PMID 14505802)
- [Ascorbic Acid co-treated with beta-glycerophosphoric acid co-treated with Dexamethasone] results in increased expression of CITED1 mRNA (PMID 28189605)
- cadmium sulfate inhibits the reaction [[Ascorbic Acid co-treated with beta-glycerophosphoric acid co-treated with Dexamethasone] results in increased expression of CITED1 mRNA] (PMID 28189605)
- U 0126 inhibits the reaction [Ascorbic Acid results in increased expression of COL10A1 mRNA] (PMID 20530736)
- 4-(4-fluorophenyl)-2-(4-hydroxyphenyl)-5-(4-pyridyl)imidazole inhibits the reaction [[[Dexamethasone co-treated with beta-glycerophosphoric acid co-treated with Ascorbic Acid] co-treated with fasudil] results in increased expression of COL1A1 mRNA] (PMID 31935364)
- [[Dexamethasone co-treated with beta-glycerophosphoric acid co-treated with Ascorbic Acid] co-treated with fasudil] results in increased expression of COL1A1 mRNA (PMID 31935364)
- [Dexamethasone co-treated with Ascorbic Acid co-treated with beta-glycerophosphoric acid] affects the expression of CTNNB1 mRNA (PMID 28921615)
- [Dexamethasone co-treated with Ascorbic Acid co-treated with beta-glycerophosphoric acid] affects the phosphorylation of CTNNB1 protein (PMID 28921615)
- Diethylhexyl Phthalate affects the reaction [[Dexamethasone co-treated with Ascorbic Acid co-treated with beta-glycerophosphoric acid] affects the expression of CTNNB1 mRNA] (PMID 28921615)
- Diethylhexyl Phthalate affects the reaction [[Dexamethasone co-treated with Ascorbic Acid co-treated with beta-glycerophosphoric acid] affects the phosphorylation of CTNNB1 protein] (PMID 28921615)
- Lithium Chloride affects the reaction [Diethylhexyl Phthalate affects the reaction [[Dexamethasone co-treated with Ascorbic Acid co-treated with beta-glycerophosphoric acid] affects the phosphorylation of CTNNB1 protein]] (PMID 28921615)
- Lithium Chloride affects the reaction [mono-(2-ethylhexyl)phthalate affects the reaction [[Dexamethasone co-treated with Ascorbic Acid co-treated with beta-glycerophosphoric acid] affects the phosphorylation of CTNNB1 protein]] (PMID 28921615)
- mono-(2-ethylhexyl)phthalate affects the reaction [[Dexamethasone co-treated with Ascorbic Acid co-treated with beta-glycerophosphoric acid] affects the expression of CTNNB1 mRNA] (PMID 28921615)
- mono-(2-ethylhexyl)phthalate affects the reaction [[Dexamethasone co-treated with Ascorbic Acid co-treated with beta-glycerophosphoric acid] affects the phosphorylation of CTNNB1 protein] (PMID 28921615)
- T 0070907 affects the reaction [Diethylhexyl Phthalate affects the reaction [[Dexamethasone co-treated with Ascorbic Acid co-treated with beta-glycerophosphoric acid] affects the phosphorylation of CTNNB1 protein]] (PMID 28921615)
- T 0070907 affects the reaction [mono-(2-ethylhexyl)phthalate affects the reaction [[Dexamethasone co-treated with Ascorbic Acid co-treated with beta-glycerophosphoric acid] affects the phosphorylation of CTNNB1 protein]] (PMID 28921615)
- Ascorbic Acid affects the reaction [andrographolide affects the reaction [beta-Naphthoflavone results in increased expression of CYP1A1 mRNA]] (PMID 21094198)
- Ascorbic Acid affects the reaction [beta-Naphthoflavone results in increased expression of CYP1A1 mRNA] (PMID 21094198)
- Ascorbic Acid inhibits the reaction [chromium hexavalent ion results in increased expression of CYP1A1 mRNA] (PMID 16517059)
- Ascorbic Acid inhibits the reaction [sodium arsenite results in increased expression of CYP1A1 mRNA] (PMID 16517059)
- Ascorbic Acid inhibits the reaction [Ethanol results in increased expression of and results in increased activity of CYP2A5 protein] (PMID 22552773)
- [Diethylnitrosamine co-treated with kojic acid co-treated with Ascorbic Acid] results in increased expression of CYP2A5 mRNA (PMID 17917374)
- [Diethylnitrosamine co-treated with kojic acid co-treated with Ascorbic Acid] results in increased expression of CYP2B10 mRNA (PMID 17917374)
- [Diethylnitrosamine co-treated with kojic acid co-treated with Ascorbic Acid] results in increased expression of CYP2B9 mRNA (PMID 17917374)
- [Diethylnitrosamine co-treated with kojic acid co-treated with Ascorbic Acid] results in increased expression of CYP4A10 mRNA (PMID 17917374)
- [Diethylnitrosamine co-treated with Ascorbic Acid] results in increased expression of CYP7A1 mRNA (PMID 17917374)
- [Diethylnitrosamine co-treated with kojic acid co-treated with Ascorbic Acid] results in increased expression of CYP7A1 mRNA (PMID 17917374)
- Ascorbic Acid inhibits the reaction [Diquat results in increased activity of DAO protein] (PMID 33475796)
- Ascorbic Acid inhibits the reaction [Cadmium Chloride results in decreased activity of and results in increased phosphorylation of DLD protein] (PMID 29158198)
- Ascorbic Acid inhibits the reaction [Corticosterone results in decreased expression of DLG4 protein] (PMID 33872575)
- [Ascorbic Acid co-treated with beta-glycerophosphoric acid co-treated with Dexamethasone] results in decreased expression of DPPA2 mRNA (PMID 28189605)
- EGLN1 mRNA affects the reaction [Ascorbic Acid results in increased expression of SP7 protein] (PMID 21467157)
- [Diethylnitrosamine co-treated with kojic acid co-treated with Ascorbic Acid] results in increased expression of ERCC2 mRNA (PMID 17917374)
- [Diethylnitrosamine co-treated with kojic acid co-treated with Ascorbic Acid] results in increased expression of ERCC4 mRNA (PMID 17917374)
- [Diethylnitrosamine co-treated with kojic acid co-treated with Ascorbic Acid] results in increased expression of ERCC5 mRNA (PMID 17917374)
- [Dexamethasone co-treated with Ascorbic Acid co-treated with beta-glycerophosphoric acid] affects the expression of ESR1 protein (PMID 28921615)
- Diethylhexyl Phthalate affects the reaction [[Dexamethasone co-treated with Ascorbic Acid co-treated with beta-glycerophosphoric acid] affects the expression of ESR1 protein] (PMID 28921615)
- mono-(2-ethylhexyl)phthalate affects the reaction [[Dexamethasone co-treated with Ascorbic Acid co-treated with beta-glycerophosphoric acid] affects the expression of ESR1 protein] (PMID 28921615)
- [Ascorbic Acid co-treated with beta-glycerophosphoric acid co-treated with Dexamethasone co-treated with INS1 protein co-treated with Firemaster 550] results in increased expression of FABP4 mRNA (PMID 25062436)
- [Ascorbic Acid co-treated with beta-glycerophosphoric acid co-treated with Dexamethasone co-treated with INS1 protein co-treated with triphenyl phosphate] results in increased expression of FABP4 mRNA (PMID 25062436)
- [Ascorbic Acid co-treated with beta-glycerophosphoric acid co-treated with Dexamethasone co-treated with INS protein] results in increased expression of FABP4 mRNA (PMID 32473317)
- d,d-T80-prallethrin promotes the reaction [[Ascorbic Acid co-treated with beta-glycerophosphoric acid co-treated with Dexamethasone co-treated with INS protein] results in increased expression of FABP4 mRNA] (PMID 32473317)
- Pioglitazone promotes the reaction [[Ascorbic Acid co-treated with beta-glycerophosphoric acid co-treated with Dexamethasone co-treated with INS protein] results in increased expression of FABP4 mRNA] (PMID 32473317)
- Rosiglitazone promotes the reaction [[Ascorbic Acid co-treated with beta-glycerophosphoric acid co-treated with Dexamethasone co-treated with INS protein] results in increased expression of FABP4 mRNA] (PMID 32473317)
- tetrabromobisphenol A promotes the reaction [[Ascorbic Acid co-treated with beta-glycerophosphoric acid co-treated with Dexamethasone co-treated with INS protein] results in increased expression of FABP4 mRNA] (PMID 32473317)
- triphenyltin hydroxide promotes the reaction [[Ascorbic Acid co-treated with beta-glycerophosphoric acid co-treated with Dexamethasone co-treated with INS protein] results in increased expression of FABP4 mRNA] (PMID 32473317)
- Ascorbic Acid inhibits the reaction [Cadmium Chloride results in decreased activity of G6PD protein] (PMID 18548748)
- Ascorbic Acid inhibits the reaction [sodium arsenite results in decreased expression of GCK mRNA] (PMID 38185084)
- Ascorbic Acid inhibits the reaction [Vincristine results in increased expression of GFAP protein] (PMID 34286406)
- Ascorbic Acid inhibits the reaction [Vincristine results in increased expression of GJA1 mRNA] (PMID 34286406)
- Ascorbic Acid inhibits the reaction [Vincristine results in increased expression of GJA1 protein] (PMID 34286406)
- [Ascorbic Acid co-treated with Nitric Oxide] results in increased degradation of GPC1 protein modified form (PMID 15677459)
- Zinc promotes the reaction [[Ascorbic Acid co-treated with Nitric Oxide] results in increased degradation of GPC1 protein modified form] (PMID 15677459)
- [Ascorbic Acid co-treated with beta-glycerophosphoric acid co-treated with Dexamethasone] results in increased expression of GPC3 mRNA (PMID 28189605)
- cadmium sulfate inhibits the reaction [[Ascorbic Acid co-treated with beta-glycerophosphoric acid co-treated with Dexamethasone] results in increased expression of GPC3 mRNA] (PMID 28189605)
- Ascorbic Acid inhibits the reaction [Diquat results in increased expression of GPT protein] (PMID 33475796)
- Ascorbic Acid inhibits the reaction [Arsenic Trioxide results in decreased activity of GSR protein] (PMID 18715643)
- Ascorbic Acid inhibits the reaction [Cadmium Chloride results in decreased activity of GSR protein] (PMID 18548748)
- [Diethylnitrosamine co-treated with kojic acid co-treated with Ascorbic Acid] results in increased expression of GSR mRNA (PMID 17917374)
- Ascorbic Acid promotes the reaction [sodium arsenite results in increased expression of GSTA1 mRNA] (PMID 16517059)
- Ascorbic Acid affects the reaction [GULO protein affects the expression of LDLR protein] (PMID 32913121)
- Ascorbic Acid affects the reaction [GULO protein affects the expression of PCSK9 protein] (PMID 32913121)
- Ascorbic Acid deficiency affects the reaction [GULO affects the susceptibility to nickel subsulfide] (PMID 21878346)
- [gulonolactone co-treated with GULO protein] results in increased abundance of Ascorbic Acid (PMID 16737683)
